Pathway: peptidoglycan biosynthesis
Organism: Shewanella sp. (strain W3-18-1)

Class: Cell wall biogenesis

Member: D-alanine--D-alanine ligase, gene ddl (Sputw3181_2224), UniProt A1RK54, EC 6.3.2.4
  2 D-alanine + ATP = D-alanyl-D-alanine + ADP + phosphate + H(+) [RHEA:11224]
  Cofactors: Mg(2+), Mn(2+)
  Location: Cytoplasm
  Evidence for the pathway: by sequence model
Member: Phospho-N-acetylmuramoyl-pentapeptide-transferase, gene mraY (Sputw3181_0387), UniProt A1REZ3, EC 2.7.8.13
  UDP-N-acetyl-alpha-D-muramoyl-L-alanyl-gamma-D-glutamyl-meso-2,6-diaminopimeloyl-D-alanyl-D-alanine + di-trans,octa-cis-undecaprenyl phosphate = di-trans,octa-cis-undecaprenyl diphospho-N-acetyl-alpha-D-muramoyl-L-alanyl-D-glutamyl-meso-2,6-diaminopimeloyl-D-alanyl-D-alanine + UMP [RHEA:28386]
  Cofactors: Mg(2+)
  Location: Cell inner membrane; Multi-pass membrane protein
  Evidence for the pathway: by sequence model
Member: UDP-N-acetylglucosamine 1-carboxyvinyltransferase, gene murA (Sputw3181_3446), UniProt A1RNL3, EC 2.5.1.7
  phosphoenolpyruvate + UDP-N-acetyl-alpha-D-glucosamine = UDP-N-acetyl-3-O-(1-carboxyvinyl)-alpha-D-glucosamine + phosphate [RHEA:18681]
  Location: Cytoplasm
  Evidence for the pathway: by sequence model
Member: UDP-N-acetylmuramate--L-alanine ligase, gene murC (Sputw3181_0391), UniProt A1REZ7, EC 6.3.2.8
  UDP-N-acetyl-alpha-D-muramate + L-alanine + ATP = UDP-N-acetyl-alpha-D-muramoyl-L-alanine + ADP + phosphate + H(+) [RHEA:23372]
  Location: Cytoplasm
  Evidence for the pathway: by sequence model
Member: UDP-N-acetylglucosamine--N-acetylmuramyl-(pentapeptide) pyrophosphoryl-undecaprenol N-acetylglucosamine transferase, gene murG (Sputw3181_0390), UniProt A1REZ6, EC 2.4.1.227
  di-trans,octa-cis-undecaprenyl diphospho-N-acetyl-alpha-D-muramoyl-L-alanyl-D-glutamyl-meso-2,6-diaminopimeloyl-D-alanyl-D-alanine + UDP-N-acetyl-alpha-D-glucosamine = di-trans,octa-cis-undecaprenyl diphospho-[N-acetyl-alpha-D-glucosaminyl-(1->4)]-N-acetyl-alpha-D-muramoyl-L-alanyl-D-glutamyl-meso-2,6-diaminopimeloyl-D-alanyl-D-alanine + UDP + H(+) [RHEA:31227]
  Location: Cell inner membrane; Peripheral membrane protein; Cytoplasmic side
  Evidence for the pathway: by sequence model
